RGS5: innate immunity interactions
Curated in InnateDB. Organism: Homo sapiens.

- APP physically associates with RGS5 (physical association). protein array, PMID 21832049